One subsystem of OptFlux repository model iMA871, a genome-scale metabolic model of an organism that the file does not name: 6 reactions and 3 genes.

1. Glycerol-3-phosphate O-acyltransferase, EC 2.3.1.15
   0.704 Octadecadienoyl-[acp]_C18H31OSR + 0.074 Hexadecanoyl-[acp] + Glycerol 3-phosphate + 0.222 Octadecenoyl-[acp]_C18H33OSR -> Acyl-carrier protein_HSR + Monoacylglycerol-3-phosphate (for Sterolesters)  (cytoplasm)
   Genes: g188006

2. 1-acylglycerol-3-phosphate O-acyltransferase, EC 2.3.1.51
   0.704 Octadecadienoyl-[acp]_C18H31OSR + 0.074 Hexadecanoyl-[acp] + Monoacylglycerol-3-phosphate (for Sterolesters) + 0.222 Octadecenoyl-[acp]_C18H33OSR -> 1,2-diacyl-sn-glycerol 3-phosphate (for Sterolesters)_C5H7O8PR2 + Acyl-carrier protein_HSR  (cytoplasm)
   Genes: g126602

3. phosphatidate phosphatase, EC 3.1.3.4
   H2O_H2O + 1,2-diacyl-sn-glycerol 3-phosphate (for Sterolesters)_C5H7O8PR2 -> Orthophosphate_H3O4P + 1,2-diacyl-sn-glycerol (for Sterolesters)_C5H6O5R2  (cytoplasm)

4. sterol O-acyltransferase, EC 2.3.1.73
   Ergosterol_C28H44O + 1,2-diacyl-sn-glycerol (for Sterolesters)_C5H6O5R2 -> Monoacylglycerol(for Sterolesters) + Ergosterolester  (cytoplasm)
   Genes: g54192

5. sterol esterase, EC 3.1.1.13
   H2O_H2O + Ergosterolester -> Ergosterol_C28H44O + 0.074 Hexadecanoate + 0.222 Octadecenoate_C18H33O2 + 0.704 Octadecadienoate_C18H31O2  (cytoplasm)

6. Acylglycerol lipase, EC 3.1.1.23
   H2O_H2O + Monoacylglycerol(for Sterolesters) -> 0.074 Hexadecanoate + 0.222 Octadecenoate_C18H33O2 + Glycerol_C3H8O3 + 0.704 Octadecadienoate_C18H31O2  (cytoplasm)

Genes: g54192, g188006, g126602

Subsystem: Metabolism of Ergosterol esters